Relations of Homo sapiens RBMS2 in Comparative Toxicogenomics Database, through Pathway Commons
Pathway Commons computed the links between genes from records about chemicals. Many just mean that two genes share a chemical or a treatment in the cited papers.

RBMS2 has its expression controlled by TGFB1 [PMID 30165855].
RBMS2 is affected by 17beta-estradiol [PMID 30165855]; 3-methylcholanthrene [PMID 20348232]; Aflatoxin B2 alpha [PMID 30157460]; Delta(9)-tetrahydrocannabinol [PMID 29691375]; aristolochic acid A [PMID 33212167]; bisphenol A [PMID 20170705]; cadmium atom [PMID 35301059]; cadmium dichloride [PMID 21457566]; caffeine [PMID 35688186]; carbamazepine [PMID 25979313]; cisplatin [PMID 27392435]; cobalt dichloride [PMID 19320972]; cyclosporin A [PMID 25562108]; diallyl trisulfide [PMID 34995734]; doxorubicin [PMID 29803840]; glycidyl methacrylate [PMID 36641056]; quercetin [PMID 15309432]; ribonucleotide; sunitinib [PMID 31533062]; temozolomide [PMID 31758290]; tris(2-butoxyethyl) phosphate [PMID 29024780]; valproic acid [PMID 23179753, 28001369].
RBMS2 is in a complex with AHR.